Krüppel-Like Factor 6 Silencing Prevents Oxidative Stress and Neurological Dysfunction Following Intracerebral Hemorrhage via Sirtuin 5/Nrf2/HO-1 Axis
Krüppel-Like Factor 6 Silencing Prevents Oxidative Stress and Neurological Dysfunction Following Intracerebral Hemorrhage via Sirtuin 5/Nrf2/HO-1 Axis. Jia Sun, et al. Front Aging Neurosci. 2021;13:646729. PMC8209425, F10

The graphical summary of the function and mechanism of KLF6 in ICH. Nuclear transcription factor KLF6 mediates SIRT5/Nrf2/HO-1 axis to regulate brain tissue damage and oxidative stress in ICH rats. Nuclear transcription factor KLF6 is highly expressed in ICH rats. KLF6 transcriptionally inhibits SIRT5 and then activates the Nrf2/HO-1 signaling pathway, thus repressing mitochondrial membrane potential and promoting hippocampal ROS and apoptosis in neurons, which ultimately accelerates oxidative stress and neurological dysfunction in rats after ICH.

Candidate Homo sapiens genes, from OCR of the figure and alias matching: KLF6, SOD1, SOD2, SOD3, HMOX1, SIRT5, GABPA, NFE2L2, COL4A2
